MNXR159732: reaction in the MetaNetX namespace

Reaction: 4 C78-alpha-mycolate-ACP (MNXM1092636) + 6 CO2 (MNXM13) = Keto mycolate (1 cyclopropanated rings) (MNXM5196) + mycolate (MNXM62714) + 4 acyl carrier protein + Keto mycolate (2 cyclopropanated rings) (MNXM7466) + Methoxy mycolate (2 cyclopropanated rings) (MNXM7522) + 7 H2O (WATER)
Not balanced or not checked.

The same reaction in each source database:
- BiGG MYCOE: 1.5 CO2 CO2 + 6 H+ + C78-alpha-mycolate-ACP = Acyl carrier protein + 1.75 H2O H2O + 0.25 Mycolate  (2 cyclopropanated rings) + 0.25 Keto mycolate (2 cyclopropanated rings) + 0.25 Keto mycolate (1 cyclopropanated rings) + 0.25 Methoxy mycolate (2 cyclopropanated rings)
